Target: BECN1+NRBF2+PIK3C3+PIK3R4+UVRAG
Organism: Homo sapiens
Identifier: complex of Q14457_Q8NEB9_Q96F24_Q99570_Q9P2Y5

Regulation collected from pathway and interaction resources:
1. Signalling regulators without a cited paper, each inhibits BECN1+NRBF2+PIK3C3+PIK3R4+UVRAG: RUBCN [KEGG-MEDICUS]

Intercellular roles and location: intracellular